JWS Online model teusink


Can yeast glycolysis be understood in terms of in vitro kinetics of the constituent enzymes? Testing biochemistry.

  • Bas Teusink
  • J Passarge
  • CA Reijenga
  • E Esgalhado
  • CC van der Weijden
  • M Schepper
  • MC Walsh
  • Barbara M Bakker
  • K van Dam
  • Hans V Westerhoff
  • Jacky L Snoep
Eur. J. Biochem. 2000; 267 (17): 5313-5329
Abstract
This paper examines whether the in vivo behavior of yeast glycolysis can be understood in terms of the in vitro kinetic properties of the constituent enzymes. In nongrowing, anaerobic, compressed Saccharomyces cerevisiae the values of the kinetic parameters of most glycolytic enzymes were determined. For the other enzymes appropriate literature values were collected. By inserting these values into a kinetic model for glycolysis, fluxes and metabolites were calculated. Under the same conditions fluxes and metabolite levels were measured. In our first model, branch reactions were ignored. This model failed to reach the stable steady state that was observed in the experimental flux measurements. Introduction of branches towards trehalose, glycogen, glycerol and succinate did allow such a steady state. The predictions of this branched model were compared with the empirical behavior. Half of the enzymes matched their predicted flux in vivo within a factor of 2. For the other enzymes it was calculated what deviation between in vivo and in vitro kinetic characteristics could explain the discrepancy between in vitro rate and in vivo flux.

Compartments (id, dimensions, size)
default_compartment 3.0 1.0
Species (id, initial quantity, compartment)
ACE 0.04
BPG 1,3-bisphosphoglyceric acid 0.0
CO2 1.0
ETOH 50.0
F16P D-fructose 1,6-bisphosphate 0.1
F6P D-fructose 6-phosphate 0.28
G6P alpha-D-glucose 6-phosphate 1.39
GLCi 0.087
GLCo 50.0
GLY 0.15
Glyc 0.0
NAD NAD(+) 1.2
NADH NADH 0.39
P2G 2-phospho-D-glyceric acid 0.1
P3G 3-phospho-D-glyceric acid 0.1
PEP phosphoenolpyruvate 0.1
PYR pyruvate 3.36
Prb 5.0
SUCC 0.0
TRIO 5.17
Trh 0.0
X 0.0

Reactions (id, equation, then rate law)
v_1 hexokinase Prb + GLCi = G6P

VmGLK * (-(G6P * (SUMAXP - (SUMAXP^2 - 2 * SUMAXP * Prb + 8 * KeqAK * SUMAXP * Prb + Prb^2 - 4 * KeqAK * Prb^2)^0.5) / ((1 - 4 * KeqAK) * KeqGLK)) + GLCi * (-SUMAXP + Prb - 4 * KeqAK * Prb + (SUMAXP^2 - 2 * SUMAXP * Prb + 8 * KeqAK * SUMAXP * Prb + Prb^2 - 4 * KeqAK * Prb^2)^0.5) / (2 - 8 * KeqAK)) / (KmGLKATP * KmGLKGLCi * (1 + G6P / KmGLKG6P + GLCi / KmGLKGLCi) * (1 + (SUMAXP - (SUMAXP^2 - 2 * SUMAXP * Prb + 8 * KeqAK * SUMAXP * Prb + Prb^2 - 4 * KeqAK * Prb^2)^0.5) / ((1 - 4 * KeqAK) * KmGLKADP) + (-SUMAXP + Prb - 4 * KeqAK * Prb + (SUMAXP^2 - 2 * SUMAXP * Prb + 8 * KeqAK * SUMAXP * Prb + Prb^2 - 4 * KeqAK * Prb^2)^0.5) / ((2 - 8 * KeqAK) * KmGLKATP)))
v_10 2-phospho-D-glycerate hydro-lyase (phosphoenolpyruvate-forming) P2G = PEP

VmENO/KmENOP2G*(P2G - PEP/KeqENO)/(1 + P2G/KmENOP2G + PEP/KmENOPEP)
v_11 ATP:pyruvate 2-O-phosphotransferase PEP = PYR + Prb

VmPYK/(KmPYKPEP*KmPYKADP)*(PEP*(SUMAXP - (Prb^2 - 4*KeqAK*Prb^2 - 2*Prb*SUMAXP + 8*KeqAK*Prb*SUMAXP + SUMAXP^2)^0.5)/(1 - 4*KeqAK) - PYR*((Prb - 4*KeqAK*Prb - SUMAXP + (Prb^2 - 4*KeqAK*Prb^2 - 2*Prb*SUMAXP + 8*KeqAK*Prb*SUMAXP + SUMAXP^2)^0.5)/(2 - 8*KeqAK))/KeqPYK)/((1 + PEP/KmPYKPEP + PYR/KmPYKPYR)*(1 + ((Prb - 4*KeqAK*Prb - SUMAXP + (Prb^2 - 4*KeqAK*Prb^2 - 2*Prb*SUMAXP + 8*KeqAK*Prb*SUMAXP + SUMAXP^2)^0.5)/(2 - 8*KeqAK))/KmPYKATP + (SUMAXP - (Prb^2 - 4*KeqAK*Prb^2 - 2*Prb*SUMAXP + 8*KeqAK*Prb*SUMAXP + SUMAXP^2)^0.5)/(1 - 4*KeqAK)/KmPYKADP))
v_12 pyruvate carboxy-lyase (acetaldehyde-forming) PYR = CO2 + ACE

VmPDC*(PYR^(nPDC)/KmPDCPYR^(nPDC))/(1 + PYR^(nPDC)/KmPDCPYR^(nPDC))
v_13 {2.0}ACE + {3.0}NAD = SUCC + {3.0}NADH

KSUCC*ACE
v_14 glucose transport GLCo = GLCi

VmGLT * (GLCo - GLCi / KeqGLT) / (KmGLTGLCo * (1 + GLCo / KmGLTGLCo + GLCi / KmGLTGLCi + 0.91 * GLCo * GLCi / (KmGLTGLCi * KmGLTGLCo)))
v_15 ethanol:NAD+ oxidoreductase ACE + NADH = NAD + ETOH

-(VmADH/(KiADHNAD*KmADHETOH)*(NAD*ETOH - NADH*ACE/KeqADH)/(1 + NAD/KiADHNAD + KmADHNAD*ETOH/(KiADHNAD*KmADHETOH) + KmADHNADH*ACE/(KiADHNADH*KmADHACE) + NADH/KiADHNADH + NAD*ETOH/(KiADHNAD*KmADHETOH) + KmADHNADH*NAD*ACE/(KiADHNAD*KiADHNADH*KmADHACE) + KmADHNAD*ETOH*NADH/(KiADHNAD*KmADHETOH*KiADHNADH) + NADH*ACE/(KiADHNADH*KmADHACE)+ NAD*ETOH*ACE/(KiADHNAD*KmADHETOH*KiADHACE) + ETOH*NADH*ACE/(KiADHETOH*KiADHNADH*KmADHACE)))
v_16 gpdh NADH + TRIO = GLY + NAD

VmG3PDH * (-(GLY * NAD / KeqG3PDH) + NADH * TRIO / (1 + KeqTPI)) / (KmG3PDHDHAP * KmG3PDHNADH * (1 + NAD / KmG3PDHNAD + NADH / KmG3PDHNADH) * (1 + GLY / KmG3PDHGLY + TRIO / ((1 + KeqTPI) * KmG3PDHDHAP)))
v_17 ATP catabolic process Prb = X

KATPASE*((Prb - 4*KeqAK*Prb - SUMAXP + (Prb^2 - 4*KeqAK*Prb^2 - 2*Prb*SUMAXP + 8*KeqAK*Prb*SUMAXP + SUMAXP^2)^0.5)/(2 - 8*KeqAK))
v_2 alpha-D-Glucose 6-phosphate ketol-isomerase G6P = F6P

VmPGI/KmPGIG6P*(G6P - F6P/KeqPGI)/(1 + G6P/KmPGIG6P + F6P/KmPGIF6P)
v_3 G6P + Prb = Glyc

KGLYCOGEN
v_4 {2.0}G6P + Prb = Trh

KTREHALOSE
v_5 ATP:D-fructose-6-phosphate 1-phosphotransferase F6P + Prb = F16P

(gR*VmPFK*F6P*(-SUMAXP + Prb - 4*KeqAK*Prb + (SUMAXP^2 - 2*SUMAXP*Prb + 8*KeqAK*SUMAXP*Prb + Prb^2 - 4*KeqAK*Prb^2)^0.5)*(1 + F6P/KmPFKF6P + (-SUMAXP + Prb - 4*KeqAK*Prb + (SUMAXP^2 - 2*SUMAXP*Prb + 8*KeqAK*SUMAXP*Prb + Prb^2 - 4*KeqAK*Prb^2)^0.5)/((2 - 8*KeqAK)*KmPFKATP) + (gR*F6P*(-SUMAXP + Prb - 4*KeqAK*Prb + (SUMAXP^2 - 2*SUMAXP*Prb + 8*KeqAK*SUMAXP*Prb + Prb^2 - 4*KeqAK*Prb^2)^0.5))/((2 - 8*KeqAK)*KmPFKATP*KmPFKF6P)))/((2 - 8*KeqAK)*KmPFKATP*KmPFKF6P*((L0*(1 + (CPFKF26BP*F26BP)/KPFKF26BP + (CPFKF16BP*F16P)/KPFKF16BP)^2*(1 + (2*CPFKAMP*KeqAK*(SUMAXP - (SUMAXP^2 - 2*SUMAXP*Prb + 8*KeqAK*SUMAXP*Prb + Prb^2 - 4*KeqAK*Prb^2)^0.5)^2)/((-1 + 4*KeqAK)*KPFKAMP*(SUMAXP - Prb + 4*KeqAK*Prb - (SUMAXP^2 - 2*SUMAXP*Prb + 8*KeqAK*SUMAXP*Prb + Prb^2 - 4*KeqAK*Prb^2)^0.5)))^2*(1 + (CiPFKATP*(-SUMAXP + Prb - 4*KeqAK*Prb + (SUMAXP^2 - 2*SUMAXP*Prb + 8*KeqAK*SUMAXP*Prb + Prb^2 - 4*KeqAK*Prb^2)^0.5))/((2 - 8*KeqAK)*KiPFKATP))^2*(1 + (CPFKATP*(-SUMAXP + Prb - 4*KeqAK*Prb + (SUMAXP^2 - 2*SUMAXP*Prb + 8*KeqAK*SUMAXP*Prb + Prb^2 - 4*KeqAK*Prb^2)^0.5))/((2 - 8*KeqAK)*KmPFKATP))^2)/((1 + F26BP/KPFKF26BP + F16P/KPFKF16BP)^2*(1 + (2*KeqAK*(SUMAXP - (SUMAXP^2 - 2*SUMAXP*Prb + 8*KeqAK*SUMAXP*Prb + Prb^2 - 4*KeqAK*Prb^2)^0.5)^2)/((-1 + 4*KeqAK)*KPFKAMP*(SUMAXP - Prb + 4*KeqAK*Prb - (SUMAXP^2 - 2*SUMAXP*Prb + 8*KeqAK*SUMAXP*Prb + Prb^2 - 4*KeqAK*Prb^2)^0.5)))^2*(1 + (-SUMAXP + Prb - 4*KeqAK*Prb + (SUMAXP^2 - 2*SUMAXP*Prb + 8*KeqAK*SUMAXP*Prb + Prb^2 - 4*KeqAK*Prb^2)^0.5)/((2 - 8*KeqAK)*KiPFKATP))^2) + (1 + F6P/KmPFKF6P + (-SUMAXP + Prb - 4*KeqAK*Prb + (SUMAXP^2 - 2*SUMAXP*Prb + 8*KeqAK*SUMAXP*Prb + Prb^2 - 4*KeqAK*Prb^2)^0.5)/((2 - 8*KeqAK)*KmPFKATP) + (gR*F6P*(-SUMAXP + Prb - 4*KeqAK*Prb + (SUMAXP^2 - 2*SUMAXP*Prb + 8*KeqAK*SUMAXP*Prb + Prb^2 - 4*KeqAK*Prb^2)^0.5))/((2 - 8*KeqAK)*KmPFKATP*KmPFKF6P))^2))
v_6 D-fructose-1,6-bisphosphate D-glyceraldehyde-3-phosphate-lyase(glycerone-phosphate-forming) F16P = {2.0}TRIO

(VmALD*(F16P - (KeqTPI*TRIO^2)/(KeqALD*(1 + KeqTPI)^2)))/(KmALDF16P*(1 + F16P/KmALDF16P + TRIO/((1 + KeqTPI)*KmALDDHAP) + (KeqTPI*TRIO)/((1 + KeqTPI)*KmALDGAP) + (KeqTPI*F16P*TRIO)/((1 + KeqTPI)*KmALDF16P*KmALDGAPi) + (KeqTPI*TRIO^2)/((1 + KeqTPI)^2*KmALDDHAP*KmALDGAP)))
v_7 D-glyceraldehyde-3-phosphate:NAD+ oxidoreductase (phosphorylating) TRIO + NAD = BPG + NADH

(-((VmGAPDHr*BPG*NADH)/(KmGAPDHBPG*KmGAPDHNADH)) + (KeqTPI*VmGAPDHf*NAD*TRIO)/((1 + KeqTPI)*KmGAPDHGAP*KmGAPDHNAD))/((1 + NAD/KmGAPDHNAD + NADH/KmGAPDHNADH)*(1 + BPG/KmGAPDHBPG + (KeqTPI*TRIO)/((1 + KeqTPI)*KmGAPDHGAP)))
v_8 ATP:3-phospho-D-glycerate 1-phosphotransferase BPG = P3G + Prb

(VmPGK*((KeqPGK*BPG*(SUMAXP - (SUMAXP^2 - 2*SUMAXP*Prb + 8*KeqAK*SUMAXP*Prb + Prb^2 - 4*KeqAK*Prb^2)^0.5))/(1 - 4*KeqAK) - ((-SUMAXP + Prb - 4*KeqAK*Prb + (SUMAXP^2 - 2*SUMAXP*Prb + 8*KeqAK*SUMAXP*Prb + Prb^2 - 4*KeqAK*Prb^2)^0.5)*P3G)/(2 - 8*KeqAK)))/(KmPGKATP*KmPGKP3G*(1 + (SUMAXP - (SUMAXP^2 - 2*SUMAXP*Prb + 8*KeqAK*SUMAXP*Prb + Prb^2 - 4*KeqAK*Prb^2)^0.5)/((1 - 4*KeqAK)*KmPGKADP) + (-SUMAXP + Prb - 4*KeqAK*Prb + (SUMAXP^2 - 2*SUMAXP*Prb + 8*KeqAK*SUMAXP*Prb + Prb^2 - 4*KeqAK*Prb^2)^0.5)/((2 - 8*KeqAK)*KmPGKATP))*(1 + BPG/KmPGKBPG + P3G/KmPGKP3G))
v_9 2-Phospho-D-glycerate 2,3-phosphomutase P3G = P2G

VmPGM/KmPGMP3G*(P3G - P2G/KeqPGM)/(1 + P3G/KmPGMP3G + P2G/KmPGMP2G)

Global parameters

Id Value
CPFKAMP 0.0845
CPFKATP 3.0
CPFKF16BP 0.397
CPFKF26BP 0.0174
CPFKF6P 0.0
CiPFKATP 100.0
F26BP 0.02
KATPASE 39.5
KGLYCOGEN 6.0
KPFKAMP 0.0995
KPFKF16BP 0.111
KPFKF26BP 0.000682
KSUCC 21.4
KTREHALOSE 2.4
KeqADH 0.000069
KeqAK 0.45
KeqALD 0.069
KeqENO 6.7
KeqG3PDH 4300.0
KeqGLK 3800.0
KeqGLT 1.0
KeqPGI 0.314
KeqPGK 3200.0
KeqPGM 0.19
KeqPYK 6500.0
KeqTPI 0.045
KiADHACE 1.1
KiADHETOH 90.0
KiADHNAD 0.92
KiADHNADH 0.031
KiPFKATP 0.65
KmADHACE 1.11
KmADHETOH 17.0
KmADHNAD 0.17
KmADHNADH 0.11
KmALDDHAP 2.4
KmALDF16P 0.3
KmALDGAP 2.0
KmALDGAPi 10.0
KmENOP2G 0.04
KmENOPEP 0.5
KmG3PDHDHAP 0.4
KmG3PDHGLY 1.0
KmG3PDHNAD 0.93
KmG3PDHNADH 0.023
KmGAPDHBPG 0.0098
KmGAPDHGAP 0.21
KmGAPDHNAD 0.09
KmGAPDHNADH 0.06
KmGLKADP 0.23
KmGLKATP 0.15
KmGLKG6P 30.0
KmGLKGLCi 0.08
KmGLTGLCi 1.1918
KmGLTGLCo 1.1918
KmPDCPYR 4.33
KmPFKATP 0.71
KmPFKF6P 0.1
KmPGIF6P 0.3
KmPGIG6P 1.4
KmPGKADP 0.2
KmPGKATP 0.3
KmPGKBPG 0.003
KmPGKP3G 0.53
KmPGMP2G 0.08
KmPGMP3G 1.2
KmPYKADP 0.53
KmPYKATP 1.5
KmPYKPEP 0.14
KmPYKPYR 21.0
L0 0.66
SUMAXP 4.1
VmADH 810.0
VmALD 322.258
VmENO 365.806
VmG3PDH 70.15
VmGAPDHf 1184.52
VmGAPDHr 6549.68
VmGLK 226.452
VmGLT 97.264
VmPDC 174.194
VmPFK 182.903
VmPGI 339.677
VmPGK 1306.45
VmPGM 2525.81
VmPYK 1088.71
gR 5.12
nPDC 1.9

Local parameters

Id Value Reaction

Assignment rules

Rate rules

Algebraic rules

Trigger Assignments